N-nitrosodiethanolamine
Rattus norvegicus, Comparative Toxicogenomics Database, MeSH C014129

N-nitrosodiethanolamine results in increased phosphorylation of protein:
- H2ax (PMID 37527026)

N-nitrosodiethanolamine results in increased expression of protein:
- Mki67 (PMID 37527026)
